# SNAPC4
Organism: Homo sapiens
Identifier: Q5SXM2
Protein name: snRNA-activating protein complex subunit 4

Regulation collected from pathway and interaction resources:
Binding partners, no direction known: ATG16L1 [SPIKE; PMID 20562859]; BRF2 [HINT, HPRD; PMID 36369505, 37165065, 12621023]; POU2F1 [BioGRID, HINT, HPRD, Lit-BM-17; PMID 11856838, 11056176, 9418884]; SNAPC1 [HINT, HPRD, IntAct; PMID 11056176, 33961781, 36369505, 36424526, 37165065]; SNAPC2 [HINT, HPRD; PMID 11056176, 33961781, 9418884]; SNAPC5 [HINT, HPRD, IntAct; PMID 11056176, 33961781, 36424526]; TBP [HPRD, SPIKE; PMID 12621023, 16713569]

Intercellular roles and location: intracellular, transmembrane